Text mining of the figure suggests these Homo sapiens genes: KEAP1, ACSL4, LPCAT3, GPX4, SLC3A2, SLC7A11, DHODH
Text mining of the figure suggests these Mus musculus genes: 106821731, Keap1, Acsl4, Lpcat3, Gpx4, gs, Gs, Slc3a2, Slc7a11, Dhodh

Caption: Mechanisms of how ferroptosis occurs and how it is inhibited in pancreatic islet cells. System Xc- is a cystine/glutamate antiporter system consisting of SLC7A11 and SLC3A2. After cystine enters the cell, it is reduced to cysteine, which becomes the raw material for the synthesis of GSH, and GSH becomes the reducing cofactor of GPX4. Glutamate cysteine ligase (GCL) and GSH synthase (GS) are the rate-limiting enzymes in the GSH biosynthesis pathway. DHODH is involved in the regulation of ferroptosis independent of GSH pathway. FSP1 reduces CoQ through NAD(P)H, thereby reducing lipid free radicals and thereby inhibiting ferroptosis. Iron ions entering the cells undergo the Fenton reaction, which causes the peroxidation of PUFAs to generate lipid peroxides, resulting in the destruction of the cell membrane structure and the occurrence of ferroptosis. This peroxidation is regulated by three synthetases: ACSL4, LPCAT3, and LOX. Transferrin imports iron from the extracellular environment to the intracellular state through TfR1 recognition, and excess iron is stored in the form of bound ferritin and transported to cells under the action of FPN1. Transferrin imports Fe3+ (yellow ball) from the extracellular environment to the cytoplasm of islet β-cell through TfR1 recognition, and then Fe3+ is converted to Fe2+ (light green ball). The excess iron is stored in the form of bound ferritin and finally effluxed by FPN. Activation of p53 severely reduced the protein level of SLC7A11 and thus mediated ferroptosis. When the organism is under oxidative stress, Nrf2 dissociates from Keap1 and interacts with the ARE of target genes to maintain cellular redox homeostasis. The Nrf2-HO-1 pathway can modulate intracellular iron concentration to suppress ferroptosis. Nrf2 inhibits ferroptosis directly through the PPARγ pathway. Small molecules in green in the figure can inhibit ferroptosis, including: Vitamin E, Metformin, Deferoxamine, Liproxstatin-1, Ferrostatin-1, Deferiprone, CCA, ROSI. Small molecules in red can induce ferroptosis, including Erastin and RSL3. Abbreviation, System Xc-, a cystine/glutamate antiporter system; GSH, glutathione; GPX4, glutathione peroxidase; GCL, glutamate cysteine ligase; GS, GSH synthase; RSL3, RAS-selective lethal 3; DHODH, dihydroorotate dehydrogenase; FSP1, ferroptosis suppressor protein 1; CoQ, coenzyme Q; PUFAs, polyunsaturated fatty acids; ACSL4, acyl-CoA synthetase long-chain family member 4; LPCAT3, lysophosphatidylcholine acyltransferase 3; LOX, lipoxygenase; TfR1, transferrin receptor 1; FPN1, ferroportin; ARE, antioxidant response element; CCA, cryptochlorhydric acid; ROSI, rosiglitazone.
Paper: Molecular mechanism of ferroptosis and its role in the occurrence and treatment of diabetes. Guanghui Du, et al. Front Genet. 2022;13:1018829. PMC9500181, F1
Pathway figure: Molecular mechanism of ferroptosis and its role in the occurrence and treatment of diabetes
